Left side:
- methyl-8-{[beta-D-galactosyl-(1->4)-N-acetyl-beta-D-glucosaminyl]oxy}nonanoate [methyl-8-{[β-D-galactosyl-(1→4)-N-acetyl-β-D-glucosaminyl]oxy}nonanoate]: CHEBI:145934; formula C24H43NO13, charge 0; SMILES COC(=O)CCCCCCCCO[C@@H]1O[C@H](CO)[C@@H](O[C@@H]2O[C@H](CO)[C@H](O)[C@H](O)[C@H]2O)[C@H](O)[C@H]1NC(C)=O
- GDP-beta-L-fucose [GDP-β-L-fucose(2−)]: CHEBI:57273; formula C16H23N5O15P2, charge -2; SMILES C[C@@H]1O[C@H](OP(=O)([O-])OP(=O)([O-])OC[C@H]2O[C@@H](n3cnc4c(=O)[nH]c(N)nc43)[C@H](O)[C@@H]2O)[C@@H](O)[C@H](O)[C@@H]1O
Right side:
- methyl 8-{[beta-D-galactosyl-(1->4)-[alpha-L-fucosyl-(1->3)]-N-acetyl-beta-D-glucosaminyl]oxy}nonanoate [methyl 8-{[β-D-galactosyl-(1→4)-[α-L-fucosyl-(1→3)]-N-acetyl-β-D-glucosaminyl]oxy}nonanoate]: CHEBI:145935; formula C30H53NO17, charge 0; SMILES COC(=O)CCCCCCCCO[C@@H]1O[C@H](CO)[C@@H](O[C@@H]2O[C@H](CO)[C@H](O)[C@H](O)[C@H]2O)[C@H](O[C@@H]2O[C@@H](C)[C@@H](O)[C@@H](O)[C@@H]2O)[C@H]1NC(C)=O
- GDP [GDP(3−)]: CHEBI:58189; formula C10H12N5O11P2, charge -3; SMILES Nc1nc2c(ncn2[C@@H]2O[C@H](COP(=O)([O-])OP(=O)([O-])[O-])[C@@H](O)[C@H]2O)c(=O)[nH]1
- H(+) [hydron]: CHEBI:15378; formula H, charge 1; SMILES [H+]
Reaction SMILES (left to right): COC(=O)CCCCCCCCO[C@@H]1O[C@H](CO)[C@@H](O[C@@H]2O[C@H](CO)[C@H](O)[C@H](O)[C@H]2O)[C@H](O)[C@H]1NC(C)=O.C[C@@H]1O[C@H](OP(=O)([O-])OP(=O)([O-])OC[C@H]2O[C@@H](N3/C=N\C4=C3N=C(N)NC4=O)[C@H](O)[C@@H]2O)[C@@H](O)[C@H](O)[C@@H]1O>>COC(=O)CCCCCCCCO[C@@H]1O[C@H](CO)[C@@H](O[C@@H]2O[C@H](CO)[C@H](O)[C@H](O)[C@H]2O)[C@H](O[C@@H]2O[C@@H](C)[C@@H](O)[C@@H](O)[C@@H]2O)[C@H]1NC(C)=O.NC1=NC2=C(N=CN2[C@@H]2O[C@H](COP(=O)([O-])OP(=O)([O-])[O-])[C@@H](O)[C@H]2O)C(=O)N1.[H+]
Status: approved, chemically balanced.

Literature: PMID:7721776

These participants make up RHEA:62828: methyl-8-{[beta-D-galactosyl-(1->4)-N-acetyl-beta-D-glucosaminyl]oxy}nonanoate + GDP-beta-L-fucose = methyl 8-{[beta-D-galactosyl-(1->4)-[alpha-L-fucosyl-(1->3)]-N-acetyl-beta-D-glucosaminyl]oxy}nonanoate + GDP + H(+)
Gene Ontology function: GO:0017083 4-galactosyl-N-acetylglucosaminide 3-alpha-L-fucosyltransferase activity
Specific form of: a beta-D-galactosyl-(1->4)-N-acetyl-beta-D-glucosaminyl derivative + GDP-beta-L-fucose = a beta-D-galactosyl-(1->4)-[alpha-L-fucosyl-(1->3)]-N-acetyl-beta-D-glucosaminyl derivative + GDP + H(+) (RHEA:14257)
